# Adhesion G protein-coupled receptors, subfamily A
Organism: Homo sapiens
Source: HGNC, mainclass

Members (3):
1. ADGRA1, ADGRA2, ADGRA3